Resolution of immune activation defines nonpathogenic SIV infection
Resolution of immune activation defines nonpathogenic SIV infection. Olivier Manches, et al. J Clin Invest. 2009 Dec 1;119(12):3512-3515. PMC2781822, F2

Chronic immune activation is a multifactorial process driven by many cell types, including conventional DCs (cDCs), pDCs, T cells, or NK cells. DCs recognizing HIV or microbial components through TLRs or other pattern recognition receptors secrete IFN-α and inflammatory cytokines, inducing activation of other cell types (e.g., NK cells). Activated NK cells can lyse virally infected cells directly or through ADCC. Inhibitors of the TLR pathway or of cytokine signaling can be used to tune down the inflammatory response. For example, chloroquine () and short oligonucleotides (ODNs) block activation of endosomal TLR. Rapamycin inhibits mammalian target of rapamycin (mTOR) signaling, necessary for recruitment of MyD88 to TLRs (). STAT decoys can inhibit the transcriptional program induced in target cells by inflammatory cytokines. Synthetic mimetics of defensins, peptides with antimicrobial activity, could be used to protect gut epithelium from bacterial invasion and enhance anti-HIV immune responses. TRAF6, TNF receptor–associated factor 6; IRAK1, IL-1 receptor–associated kinase 1.

Text mining of the figure suggests these Homo sapiens genes: PDC, TLR7, MYD88, MTOR, IRF3, IRAK1, TRAF6
